Ortholog: glyoxylate/hydroxypyruvate reductase
KEGG ortholog K12972
Symbol: ghrA
EC: 1.1.1.79, 1.1.1.81

Reactions catalysed:
- Glycolate + NADP+ <=> Glyoxylate + NADPH + H+ (R00465)
- D-Glycerate + NAD+ <=> Hydroxypyruvate + NADH + H+ (R01388)
- D-Glycerate + NADP+ <=> Hydroxypyruvate + NADPH + H+ (R01392)
- (R)-Lactaldehyde + NAD+ <=> Methylglyoxal + NADH + H+ (R02527)

Pathways:
- Glycine, serine and threonine metabolism (map00260)
- Pyruvate metabolism (map00620)
- Glyoxylate and dicarboxylate metabolism (map00630)
- Metabolic pathways (map01100)
- Biosynthesis of secondary metabolites (map01110)
- Microbial metabolism in diverse environments (map01120)

Functional classification:
- Enzymes > 1. Oxidoreductases > 1.1  Acting on the CH-OH group of donors > 1.1.1  With NAD+ or NADP+ as acceptor > 1.1.1.79  glyoxylate reductase (NADP+)
- Enzymes > 1. Oxidoreductases > 1.1  Acting on the CH-OH group of donors > 1.1.1  With NAD+ or NADP+ as acceptor > 1.1.1.81  hydroxypyruvate reductase

Genes in model organisms:
- Escherichia coli K-12 MG1655: ghrA

Cross-references:
- COG: COG0111
- GO: 0030267 0016618

References:
- Nunez MF et al. Biochemical characterization of the 2-ketoacid reductases encoded by ycdW and yiaE genes in Escherichia coli. Biochem J 354:707-15 (2001) doi:10.1042/bj3540707
